Relations of Homo sapiens DSCAM in Comparative Toxicogenomics Database, through Pathway Commons
Pathway Commons computed the links between genes from records about chemicals. Many just mean that two genes share a chemical or a treatment in the cited papers.

DSCAM has its expression controlled by TGFB1 [PMID 30165855].
DSCAM is affected by 17beta-estradiol [PMID 16009131, 30165855]; Aflatoxin B2 alpha [PMID 30157460]; CGP 52608 [PMID 28238834]; aflatoxin B1 [PMID 27153756, 30157460]; benzo[a]pyrene [PMID 27901495]; benzo[e]pyrene [PMID 30157460]; bisphenol A [PMID 31601247]; methapyrilene [PMID 30157460]; sodium arsenite [PMID 28589171].
DSCAM is in a complex with RORA.